A KEGG ortholog group

Pathways
Cell cycle (map04110)
Cell cycle - yeast (map04111)
Meiosis - yeast (map04113)

Diseases
Meier-Gorlin syndrome (H01889)

Functional classification
KEGG Orthology (KO) > Brite Hierarchies > Protein families: genetic information processing > DNA replication proteins
DNA replication proteins > Eukaryotic type > DNA Replication Initiation Factors > Other initiation factors

Name of this ortholog: cell division control protein 45
KEGG ortholog K06628
Symbol: CDC45

Genes in model organisms
Homo sapiens (human): CDC45
Mus musculus (house mouse): Cdc45
Drosophila melanogaster (fruit fly): Cdc45
Caenorhabditis elegans (nematode): evl-18
Saccharomyces cerevisiae (budding yeast): CDC45
Arabidopsis thaliana (thale cress): CDC45
Rattus norvegicus (rat): Cdc45
Danio rerio (zebrafish): cdc45
Schizosaccharomyces pombe (fission yeast): cdc45
Oryza sativa japonica (Japanese rice): 4349656, 4351377

References
Hopwood B and Dalton S. Cdc45p assembles into a complex with Cdc46p/Mcm5p, is required for minichromosome maintenance, and is essential for chromosomal DNA replication. Proc Natl Acad Sci U S A 93:12309-14 (1996) PMID:8901577
